EPTC
Rattus norvegicus, Comparative Toxicogenomics Database, MeSH C036251

EPTC results in decreased activity of protein:
- Ache (PMID 14644616)

Interactions in context:
- EPTC results in decreased activity of [CHRNA3 protein binds to CHRNB2 protein] (PMID 14644616)
- EPTC results in decreased activity of [CHRNA3 protein binds to CHRNB4 protein] (PMID 14644616)
- EPTC results in decreased activity of [CHRNA4 protein binds to CHRNB2 protein] (PMID 14644616)
- EPTC results in decreased activity of [CHRNA4 protein binds to CHRNB4 protein] (PMID 14644616)
